Pathway figure: Main glucose degradation pathways in the heart
Paper: From Metabolomics to Fluxomics: A Computational Procedure to Translate Metabolite Profiles into Metabolic Fluxes. Sonia Cortassa, et al. Biophys J. 2015 Jan 6;108(1):163-172. PMC4286601, F1
Automatic matches of the figure's words to Homo sapiens gene names (unchecked): GLC1P, TKT, GAPDH

Caption: Main glucose degradation pathways in the heart. The glycolytic, glycogenolytic, pentose phosphate (PP) and polyol pathways taken into account by the computational kinetic model are displayed, along with extracellular exchanges comprising input (glucose, O2) and output (lactate, fructose, xylitol) fluxes (light-blue arrows). (Red) Intermediates of the polyol pathway. Metabolites: Glc, glucose; Hexose 6P, accounts for Glucose 6-phosphate plus Fructose 6-phosphate; G3P, glyceraldehyde 3-phosphate; 1,3-BPG, 1,3-biphosphoglycerate; 3PG, 3-phophoglycerate; PEP, phosphoenolpyruvate; Pyr, pyruvate; Lac, lactate; Glc1P, glucose 1-phosphate; (Maltose)n, maltooligosaccharides (maltose, malto-triose, -tetraose, -hexaose, etc.); 6PGluc, 6-phosphogluconate; Ru5P, ribulose 5-phosphate; R5P, ribose 5-phosphate; X5P, xylulose 5-phosphate; E4P, erythrose 4-phosphate; S7P, sedoheptulose 7-phosphate. Enzymes: ALR, aldose reductase; SoDH, sorbitol dehydrogenase; HK, hexokinase; GP, glycogen phosphorylase; PGM, phosphoglucomutase; HK, hexokinase; PFK, phosphofructokinase 1; ALD, aldolase; GAPDH, glyceraldehyde 3-phosphate dehydrogenase; PGK, phosphoglycerate kinase; ENOL, enolase; PK, pyruvate kinase; LDH, lactate dehydrogenase; G6PDH, glucose 6-phosphate dehydrogenase; 6PGDH, 6-phosphogluconate dehydrogenase; R5PI, Ribose 5-phosphate isomerase; Transket, transketolase; RuPE, Ribulose-phosphate 3-epimerase; Tkt, transketolase; TAL, transaldolase. To see this figure in color, go online.
